Organism: Enterobacteriales
Source: RegPrecise 3
Regulator type: Transcription factor
Regulation mode: repressor (activator)
Genomes: Salmonella typhimurium LT2 (3 genes); Klebsiella pneumoniae subsp. pneumoniae MGH 78578 (3 genes); Citrobacter koseri ATCC BAA-895 (3 genes); Enterobacter sp. 638 (3 genes); Escherichia coli str. K-12 substr. MG1655 (3 genes)
Most common sites: AATTGGCCCTACCAATT, TATTGGCAGGACCACTT, GATTGGTCCAACCAATA, AATTGGCCGGGCCAATT, AATTGGCCCAACCAATT, TATTGGCAGGGCCACTT

Regulated gene orthologs, most conserved first:
- lldP (L-lactate permease): 5 of 5 genomes (STM3692, KPN_03947, CKO_05059, Ent638_0132, b3603)
- lldR (Lactate-responsive regulator LldR, GntR family): 5 of 5 genomes (STM3693, KPN_03948, CKO_05060, Ent638_0131, b3604)
- lldD (L-lactate dehydrogenase): 5 of 5 genomes (STM3694, KPN_03949, CKO_05061, Ent638_0130, b3605)

Regulog: LldR - Enterobacteriales
Biological process: Lactate utilization
Effector: L-lactate
Regulator family: GntR/Others
